# 8-Bromoadenosine
KEGG compound C11266

[Properties]
* Formula: C10H12BrN5O4
* Exact mass: 345.0073
* Mol weight: 346.1374

[Cross-references]
* CAS: 2946-39-6
* PubChem: 13443
* ChEBI: 2312
* PDB-CCD: GBA[PDBj]
* NIKKAJI: J136.591F
